Pathway figure: Canonical pathway (Modified from IPA) for Serotonin Signaling [−log(P-value) = 2.04; Z-score = NaN]
Paper: Influence of prenatal transportation stress-induced differential DNA methylation on the physiological control of behavior and stress response in suckling Brahman bull calves. Brittni P Littlejohn, et al. J Anim Sci. 2020 Jan;98(1):skz368. PMC6986441, F4
Text mining of the figure suggests these Homo sapiens genes: GCH1, SPR, DDC
